DCDC2 (Homo sapiens): relations recorded in Comparative Toxicogenomics Database
Pathway Commons computed the links between genes from records about chemicals. Many just mean that two genes share a chemical or a treatment in the cited papers.

DCDC2 has its expression controlled by TGFB1 [PMID 30165855].
DCDC2 is affected by 17beta-estradiol [PMID 30165855]; 2,3,7,8-tetrachlorodibenzodioxine [PMID 21632981]; 3,3',4,4'-tetrachlorobiphenyl [PMID 20638727]; 4,4'-sulfonyldiphenol [PMID 31601247]; S-(1,2-dichlorovinyl)-L-cysteine [PMID 35811015]; aflatoxin B1 [PMID 23630614, 25378103, 27153756, 33354967]; all-trans-retinoic acid [PMID 20488242, 21934132]; aristolochic acid A [PMID 33212167]; azathioprine [PMID 22623647]; belinostat [PMID 27188386]; benzo[a]pyrene [PMID 20106945, 21632981, 26238291, 27901495, 30157460]; benzo[e]pyrene [PMID 30157460]; bisphenol A [PMID 30903817, 31601247]; butanal [PMID 26079696]; caffeine [PMID 35688186]; carbamazepine [PMID 25979313]; cisplatin [PMID 27392435]; copper(II) sulfate [PMID 19549813]; cyclosporin A [PMID 25562108, 27989131]; dicrotophos [PMID 28302478]; lead(0) [PMID 19921347]; leflunomide [PMID 28988120]; methapyrilene [PMID 30157460]; paracetamol [PMID 26690555]; quercetin [PMID 21632981].
DCDC2 is affected by urethane [PMID 28818685]; valproic acid [PMID 29154799]; zoledronic acid [PMID 24714768].